MNXR162896: Lipid body accumulation TAG(16:1(9Z)/16:0/16:0); plastid to cytosol

Reaction: Triacylglycerol (16:1(9Z)/16:0/16:0) [side 1] = Triacylglycerol (16:1(9Z)/16:0/16:0) [side 2]
Mass and charge balanced. Transport between compartments.
Compounds:
- Triacylglycerol (16:1(9Z)/16:0/16:0) (MNXM1094190; biggM:tag1619Z160160)

The same reaction in each source database:
- BiGG TAG_HDE_PALM_PALMt_h (Lipid body accumulation TAG(16:1(9Z)/16:0/16:0); plastid to cytosol): Triacylglycerol (16:1(9Z)/16:0/16:0) [cytosol] = Triacylglycerol (16:1(9Z)/16:0/16:0) [chloroplast]
